AQR: innate immunity interactions
Curated in InnateDB. Organism: Homo sapiens.

BMI1 physically associates with AQR (physical association). coimmunoprecipitation, epithelial cell, prostate gland, PMID 24457600
RNF2 (RING1B) physically associates with AQR (physical association). anti bait coimmunoprecipitation, epithelial cell, prostate gland, PMID 24457600
SUZ12 physically associates with AQR (physical association). anti bait coimmunoprecipitation, epithelial cell, prostate gland, PMID 24457600